EC 1.1.3.10: pyranose oxidase (BRENDA) (part 7 of 10)
Reaction: D-glucose + O2 = 2-dehydro-D-glucose + H2O2

kcat (continued):
- 5.53 s-1 for D-galactose (T169S, mutant, substrate D-galactose, 2,2'-azinobis(3-ethylbenzthiazoline-6-sulfonic acid)-peroxidase assay); Trametes ochracea [Salaheddin 2009]
- 5.55 s-1 for D-fructose (pH 6.5, 30°C, recombinant enzyme); Aspergillus nidulans [Pisanelli 2012]
- 5.6 s-1 for D-glucose (mutant enzyme T169N, in 50 mM sodium phosphate (pH 7.0), at 4°C); Trametes ochracea [Pitsawong 2010]
- 5.9 s-1 for O2 (pH 5.5, substrate D-glucose, measuring oxygen consumption (computer-interfaced Oxy-32 oxygen-monitoring system), 30°C); Trametes ochracea [Rungsrisuriyachai 2009]
- 5.92 s-1 for D-galactose (mutant enzyme H450G/V546C, in 50 mM phosphate buffer (pH 6.5) at 60°C); Trametes ochracea [Spadiut 2010b]
- 5.92 s-1 for D-galactose (mutant enzyme H450G/V546C, pH and temperature not specified in the publication); Trametes ochracea [Tan 2014]
- 50 s-1 for D-glucose (mutant enzyme L545C, with 2,6-dichlorophenolindophenol as electron acceptor, at pH 6.5 and 30°C); Trametes ochracea [Brugger 2014]
- 52.1 s-1 for D-glucose (L537G mutant, substrate D-glucose (O2 concentration constant), standard chromogenic ABTS assay (azino-bis-(3-ethylbenzthiazolin-6-sulfonic acid), horse-radish peroxidase, measuring absorbtion at 420 nm), pH 6.5, 30°C); Trametes ochracea [Spadiut 2009b]
- 54.4 s-1 for ferricenium ion (E542K mutant, substrate ferricenium ion (D-glucose concentration constant, 100 mM), standard chromogenic ABTS assay (azino-bis-(3-ethylbenzthiazolin-6-sulfonic acid), horse-radish peroxidase, measuring absorbtion at 420 nm), pH 6.5, 30°C); Trametes ochracea [Spadiut 2009b]
- 549 s-1 for ferricenium hexafluorophosphate (substrate ferricenium hexafluorophosphate (constant D-glucose concentration, 20 mM), activity determined spectrophotometrically at 420 nm by measuring formation of H2O2 with a horse-radish peroxidase-coupled assay using 2,2'-azinobis(3-ethylbenzthiazolinesulfonic acid) as the chromogen, 30°C, pH 8.0); Phanerodontia chrysosporium [Pisanelli 2009]
- 55.8 s-1 for D-xylose (pH 7.0, 37°C); Tricholoma matsutake [Takakura 2003]
- 58.8 s-1 for L-sorbose (substrate L-sorbose (constant O2 concentration), activity determined spectrophotometrically at 420 nm by measuring formation of H2O2 with a horse-radish peroxidase-coupled assay using 2,2'-azinobis(3-ethylbenzthiazolinesulfonic acid) as the chromogen, 30°C, pH 6.5); Phanerodontia chrysosporium [Pisanelli 2009]
- 58.9 s-1 for D-glucose (wild-type, mutant, 50°C, substrate D-glucose (O2 saturated), pH 6.5, standard 2,2'-azinobis(3-ethylbenzthiazolinesulfonic acid) assay); Trametes ochracea [Spadiut 2009a]
- 59 s-1 for D-glucose (L537W mutant, substrate D-glucose (O2 concentration constant), standard chromogenic ABTS assay (azino-bis-(3-ethylbenzthiazolin-6-sulfonic acid), horse-radish peroxidase, measuring absorbtion at 420 nm), pH 6.5, 30°C); Trametes ochracea [Spadiut 2009b]
- 59.6 s-1 for trehalose (pH 7.0, 37°C); Tricholoma matsutake [Takakura 2003]
- 6.01 s-1 for cellobiose (at pH 6.5 and 25°C); Irpex lacteus [Ai 2014]
- 6.1 s-1 for D-glucose (wild-type, pH 6.5, 30°C); Trametes sp. [Li 2018]
- 6.2 s-1 for D-mannose (at pH 6.5 and 25°C); Irpex lacteus [Ai 2014]
- 6.5 s-1 for O2 (pH 7.5, substrate D-glucose, measuring oxygen consumption (computer-interfaced Oxy-32 oxygen-monitoring system), 30°C); Trametes ochracea [Rungsrisuriyachai 2009]
- 6.57 s-1 for D-galactose (V546C, mutant, substrate D-galactose, 2,2'-azinobis(3-ethylbenzthiazoline-6-sulfonic acid)-peroxidase assay); Trametes ochracea [Salaheddin 2009]
- 6.57 s-1 for D-galactose (mutant enzyme V546C, in 50 mM phosphate buffer (pH 6.5) at 60°C); Trametes ochracea [Spadiut 2010b]
- 6.57 s-1 for D-galactose (mutant enzyme V546C, pH and temperature not specified in the publication); Trametes ochracea [Tan 2014]
- 6.6 s-1 for ferrocenium hexafluorophosphate (wild type enzyme, using D-galactose as cosubstrate, in 50 mM KH2PO4 buffer (pH 6.5), at 30°C); Trametes ochracea [Spadiut 2010a]
- 6.61 s-1 for D-galactose (wild-type, mutant, 30°C, substrate D-galactose (1,4-benzoquinone saturated), pH 6.5, standard 2,2'-azinobis(3-ethylbenzthiazolinesulfonic acid) assay); Trametes ochracea [Spadiut 2009a]
- 6.61 s-1 for tetrafluoro-1,4-benzoquinone (substrate tetrafluoro-1,4-benzoquinone (constant D-glucose concentration, 20 mM), activity determined spectrophotometrically at 420 nm by measuring formation of H2O2 with a horse-radish peroxidase-coupled assay using 2,2'-azinobis(3-ethylbenzthiazolinesulfonic acid) as the chromogen, 30°C, pH 6.5); Phanerodontia chrysosporium [Pisanelli 2009]
- 6.8 s-1 for O2 (pH 6.5, substrate D-glucose, measuring oxygen consumption (computer-interfaced Oxy-32 oxygen-monitoring system), 30°C); Trametes ochracea [Rungsrisuriyachai 2009]
- 6.81 s-1 for D-glucose (mutant enzyme H450G/E542K/V546C, in 50 mM phosphate buffer (pH 6.5) at 60°C); Trametes ochracea [Spadiut 2010b]
- 6.92 s-1 for D-glucose (at 30°C, pH 6.5); Lyophyllum shimeji [Salaheddin 2010]
- 61 s-1 for 1,4-benzoquinone (mutant enzyme F454A/Y456A, using D-glucose as cosubstrate, in 50 mM KH2PO4 buffer (pH 6.5), at 30°C); Trametes ochracea [Spadiut 2010a]
- 615 s-1 for D-glucose (wild-type, mutant, 50°C, substrate D-glucose (1,4-benzoquinone saturated), pH 6.5, standard 2,2'-azinobis(3-ethylbenzthiazolinesulfonic acid) assay); Trametes ochracea [Spadiut 2009a]
- 62.9 s-1 for D-maltose (pH 7.0, 37°C); Tricholoma matsutake [Takakura 2003]
- 67 s-1 for ferrocenium hexafluorophosphate (mutant enzyme F454P, using D-glucose as cosubstrate, in 50 mM KH2PO4 buffer (pH 6.5), at 30°C); Trametes ochracea [Spadiut 2010a]
- 67.3 s-1 for 2,6-dichloroindophenol (using D-glucose as cosubstrate, at 30°C, pH 6.5); Lyophyllum shimeji [Salaheddin 2010]
- 7.07 s-1 for ferricenium ion (L537G mutant, substrate ferricenium ion (D-galactose concentration constant, 100 mM), standard chromogenic ABTS assay (azino-bis-(3-ethylbenzthiazolin-6-sulfonic acid), horse-radish peroxidase, measuring absorbtion at 420 nm), pH 6.5, 30°C); Trametes ochracea [Spadiut 2009b]
- 7.1 s-1 for D-glucose (mutant enzyme F454A/Y456A, using O2 as cosubstrate, in 50 mM KH2PO4 buffer (pH 6.5), at 30°C); Trametes ochracea [Spadiut 2010a]
- 7.1 s-1 for D-glucose (substrate O2 (100 mM D-glucose), pH 6.5); Trametes ochracea [Van Hecke 2009]
- 7.3 s-1 for ferrocenium hexafluorophosphate (mutant enzyme F454N, using D-galactose as cosubstrate, in 50 mM KH2PO4 buffer (pH 6.5), at 30°C); Trametes ochracea [Spadiut 2010a]
- 7.3 s-1 for ferrocenium hexafluorophosphate (mutant enzyme Y456W, using D-galactose as cosubstrate, in 50 mM KH2PO4 buffer (pH 6.5), at 30°C); Trametes ochracea [Spadiut 2010a]
- 7.5 s-1 for O2 (pH 8.5, substrate D-glucose, measuring oxygen consumption (computer-interfaced Oxy-32 oxygen-monitoring system), 30°C); Trametes ochracea [Rungsrisuriyachai 2009]
- 7.6 s-1 for D-glucose (mutant E359K, pH 6.5, 30°C); Trametes sp. [Li 2018]
- 7.6 s-1 for D-glucose (mutant K312E/E539K, pH 6.5, 30°C); Trametes sp. [Li 2018]
- 7.6 s-1 for D-melibiose (wild type enzyme, using O2 as cosubstrate, in 50 mM KH2PO4 buffer (pH 6.5), at 30°C); Trametes ochracea [Spadiut 2010a]
- 7.67 s-1 for D-glucose (pH 7.0, calculated with kinetic equation); Trametes ochracea [Prongjit 2009]
- 7.7 s-1 for L-sorbose (at 30°C, pH 6.5); Lyophyllum shimeji [Salaheddin 2010]
- 7.79 s-1 for D-arabinose (pH 7.0, 37°C); Tricholoma matsutake [Takakura 2003]
- 70 s-1 for D-glucose (wild type enzyme, with 2,6-dichlorophenolindophenol as electron acceptor, at pH 6.5 and 30°C); Trametes ochracea [Brugger 2014]
- 70 s-1 for O2 (soluble enzyme, 500 mM glucose used as electron acceptor, pH 5.0); Trametes ochracea [Sukyai 2008]
- 74 s-1 for ferrocenium hexafluorophosphate (mutant enzyme F454A/Y456A, using D-glucose as cosubstrate, in 50 mM KH2PO4 buffer (pH 6.5), at 30°C); Trametes ochracea [Spadiut 2010a]
- 74.6 s-1 for L-sorbose (pH 7.0, 37°C); Tricholoma matsutake [Takakura 2003]
- 76.7 s-1 for 1,5-anhydro-D-glucitol (pH 7.0, 37°C); Tricholoma matsutake [Takakura 2003]
- 79.3 s-1 for D-glucose (T169G/E542K/V546C, mutant, 50°C, substrate D-glucose (1,4-benzoquinone saturated), pH 6.5, standard 2,2'-azinobis(3-ethylbenzthiazolinesulfonic acid) assay); Trametes ochracea [Spadiut 2009a]
- 8.1 s-1 for D-glucose (mutant enzyme Q448H, with 2,6-dichlorophenolindophenol as electron acceptor, at pH 6.5 and 30°C); Trametes ochracea [Brugger 2014]
- 8.15 s-1 for D-glucose (pH 7.0, absorbance at 420 nm resulting from the oxidation of diammonium-2,2'-azinobis-(3-ethylbenzthiazolin-6-sulfonic acid) by H2O2); Trametes ochracea [Prongjit 2009]
- 8.18 s-1 for ferricenium ion (L537W mutant, substrate ferricenium ion (D-galactose concentration constant, 100 mM), standard chromogenic ABTS assay (azino-bis-(3-ethylbenzthiazolin-6-sulfonic acid), horse-radish peroxidase, measuring absorbtion at 420 nm), pH 6.5, 30°C); Trametes ochracea [Spadiut 2009b]
- 8.5 s-1 for D-glucose (mutant K312E, pH 6.5, 30°C); Trametes sp. [Li 2018]
- 8.69 s-1 for 2,6-dimethyl-1,4-benzoquinone (substrate 2,6-dimethyl-1,4-benzoquinone (constant D-glucose concentration, 20 mM), activity determined spectrophotometrically at 420 nm by measuring formation of H2O2 with a horse-radish peroxidase-coupled assay using 2,2'-azinobis(3-ethylbenzthiazolinesulfonic acid) as the chromogen, 30°C, pH 6.5); Phanerodontia chrysosporium [Pisanelli 2009]
- 83.1 s-1 for D-glucose (substrate D-glucose (constant O2 concentration), activity determined spectrophotometrically at 420 nm by measuring formation of H2O2 with a horse-radish peroxidase-coupled assay using 2,2'-azinobis(3-ethylbenzthiazolinesulfonic acid) as the chromogen, 30°C, pH 6.5); Phanerodontia chrysosporium [Pisanelli 2009]
- 86.3 s-1 for ferricenium ion (L537W/E542R mutant, substrate ferricenium ion (D-glucose concentration constant, 100 mM), standard chromogenic ABTS assay (azino-bis-(3-ethylbenzthiazolin-6-sulfonic acid), horse-radish peroxidase, measuring absorbtion at 420 nm), pH 6.5, 30°C); Trametes ochracea [Spadiut 2009b]
- 86.7 s-1 for ferricenium ion (L537G/E542K mutant, substrate ferricenium ion (D-glucose concentration constant, 100 mM), standard chromogenic ABTS assay (azino-bis-(3-ethylbenzthiazolin-6-sulfonic acid), horse-radish peroxidase, measuring absorbtion at 420 nm), pH 6.5, 30°C); Trametes ochracea [Spadiut 2009b]
- 88.6 s-1 for D-glucose (V546C, mutant, substrate D-glucose, 2,2'-azinobis(3-ethylbenzthiazoline-6-sulfonic acid)-peroxidase assay); Trametes ochracea [Salaheddin 2009]
- 88.6 s-1 for D-glucose (mutant enzyme V546C, in 50 mM phosphate buffer (pH 6.5) at 60°C); Trametes ochracea [Spadiut 2010b]
- 88.6 s-1 for D-glucose (mutant enzyme V546C, pH and temperature not specified in the publication); Trametes ochracea [Tan 2014]
- 9.2 s-1 for D-glucose (H548R, mutant, substrate D-glucose, 2,2'-azinobis(3-ethylbenzthiazoline-6-sulfonic acid)-peroxidase assay); Trametes ochracea [Salaheddin 2009]
- 9.66 s-1 for L-sorbose (pH 6.5, 30°C, recombinant enzyme); Aspergillus nidulans [Pisanelli 2012]
- 9.7 s-1 for D-glucose (pH 7.0, 25°C, reductive half-reaction, mutant T169N); Trametes ochracea [Wongnate 2013]
- 9.7 s-1 for D-glucose (wild type enzyme, in 50 mM sodium phosphate (pH 7.0), at 4°C); Trametes ochracea [Pitsawong 2010]
- 92.3 s-1 for 1,4-benzoquinone (using D-glucose as cosubstrate, at 30°C, pH 6.5); Lyophyllum shimeji [Salaheddin 2010]

kcat/KM:
- 0.002 mM-1 s-1 for D-galactose (pH 6.5, 30°C, recombinant enzyme); Aspergillus oryzae [Pisanelli 2012]
- 0.002 mM-1 s-1 for D-glucose (mutant enzyme T169A, in 50 mM sodium phosphate (pH 7.0), at 4°C); Trametes ochracea [Pitsawong 2010]
- 0.0037 mM-1 s-1 for D-melibiose (mutant enzyme F454A/Y456A, using O2 as cosubstrate, in 50 mM KH2PO4 buffer (pH 6.5), at 30°C); Trametes ochracea [Spadiut 2010a]
- 0.005 mM-1 s-1 for D-galactose (mutant enzyme T169A, in 50 mM sodium phosphate (pH 7.0), at 25°C); Trametes ochracea [Pitsawong 2010]
- 0.005 mM-1 s-1 for D-melibiose (wild type enzyme, using O2 as cosubstrate, in 50 mM KH2PO4 buffer (pH 6.5), at 30°C); Trametes ochracea [Spadiut 2010a]
- 0.0058 mM-1 s-1 for D-melibiose (mutant enzyme F454P, using O2 as cosubstrate, in 50 mM KH2PO4 buffer (pH 6.5), at 30°C); Trametes ochracea [Spadiut 2010a]
- 0.006 mM-1 s-1 for D-fructose (at pH 6.5 and 25°C); Irpex lacteus [Ai 2014]
- 0.008 mM-1 s-1 for D-melibiose (mutant enzyme F454A/S455A/Y456A, using O2 as cosubstrate, in 50 mM KH2PO4 buffer (pH 6.5), at 30°C); Trametes ochracea [Spadiut 2010a]
- 0.0084 mM-1 s-1 for D-melibiose (mutant enzyme H450Q, using O2 as cosubstrate, in 50 mM KH2PO4 buffer (pH 6.5), at 30°C); Trametes ochracea [Spadiut 2010a]
- 0.009 mM-1 s-1 for L-sorbose (pH 6.5, 30°C, recombinant enzyme); Aspergillus oryzae [Pisanelli 2012]
- 0.011 mM-1 s-1 for D-galactose (mutant enzyme F454A/S455A/Y456A, using O2 as cosubstrate, in 50 mM KH2PO4 buffer (pH 6.5), at 30°C); Trametes ochracea [Spadiut 2010a]
- 0.0113 mM-1 s-1 for D-melibiose (mutant enzyme F454N, using O2 as cosubstrate, in 50 mM KH2PO4 buffer (pH 6.5), at 30°C); Trametes ochracea [Spadiut 2010a]
- 0.0115 mM-1 s-1 for melibiose (at 30°C, pH 6.5); Lyophyllum shimeji [Salaheddin 2010]
- 0.015 mM-1 s-1 for D-xylose (pH 6.5, 30°C, recombinant enzyme); Aspergillus oryzae [Pisanelli 2012]
- 0.0166 mM-1 s-1 for D-melibiose (mutant enzyme Y456W, using O2 as cosubstrate, in 50 mM KH2PO4 buffer (pH 6.5), at 30°C); Trametes ochracea [Spadiut 2010a]
- 0.017 mM-1 s-1 for D-mannose (at pH 6.5 and 25°C); Irpex lacteus [Ai 2014]
- 0.02 mM-1 s-1 for D-xylose (pH 6.5, 30°C, recombinant enzyme); Aspergillus nidulans [Pisanelli 2012]
- 0.021 mM-1 s-1 for cellobiose (at pH 6.5 and 25°C); Irpex lacteus [Ai 2014]
- 0.024 mM-1 s-1 for D-galactose (mutant enzyme F454P, using O2 as cosubstrate, in 50 mM KH2PO4 buffer (pH 6.5), at 30°C); Trametes ochracea [Spadiut 2010a]
- 0.031 mM-1 s-1 for sucrose (at pH 6.5 and 25°C); Irpex lacteus [Ai 2014]
- 0.046 mM-1 s-1 for D-galactose (mutant enzyme F454N, using O2 as cosubstrate, in 50 mM KH2PO4 buffer (pH 6.5), at 30°C); Trametes ochracea [Spadiut 2010a]
- 0.053 mM-1 s-1 for D-galactose (mutant enzyme Y456W, using O2 as cosubstrate, in 50 mM KH2PO4 buffer (pH 6.5), at 30°C); Trametes ochracea [Spadiut 2010a]
- 0.059 mM-1 s-1 for D-galactose (mutant enzyme H450Q, using O2 as cosubstrate, in 50 mM KH2PO4 buffer (pH 6.5), at 30°C); Trametes ochracea [Spadiut 2010a]
- 0.062 mM-1 s-1 for D-galactose (mutant enzyme F454A/Y456A, using O2 as cosubstrate, in 50 mM KH2PO4 buffer (pH 6.5), at 30°C); Trametes ochracea [Spadiut 2010a]
- 0.07 mM-1 s-1 for O2 (mutant enzyme T169A, using D-galactose as cosubstrate,in 50 mM sodium phosphate (pH 7.0), at 25°C); Trametes ochracea [Pitsawong 2010]
- 0.08 mM-1 s-1 for D-galactose (wild type enzyme, in 50 mM sodium phosphate (pH 7.0), at 25°C); Trametes ochracea [Pitsawong 2010]
- 0.094 mM-1 s-1 for D-glucose (mutant enzyme F454A/S455A/Y456A, using O2 as cosubstrate, in 50 mM KH2PO4 buffer (pH 6.5), at 30°C); Trametes ochracea [Spadiut 2010a]
- 0.1 mM-1 s-1 for 2,6-dimethyl-1,4-benzoquinone (pH 6.5, 30°C, recombinant enzyme); Aspergillus nidulans [Pisanelli 2012]
- 0.1 mM-1 s-1 for D-galactose (pH 6.5, 30°C, recombinant enzyme); Aspergillus nidulans [Pisanelli 2012]
- 0.11 mM-1 s-1 for D-galactose (mutant enzyme T169G, pH and temperature not specified in the publication); Trametes ochracea [Tan 2014]
- 0.142 mM-1 s-1 for D-galactose (mutant enzyme V546C, in 50 mM phosphate buffer (pH 6.5) at 60°C); Trametes ochracea [Spadiut 2010b]
- 0.142 mM-1 s-1 for D-galactose (mutant enzyme V546C, pH and temperature not specified in the publication); Trametes ochracea [Tan 2014]
- 0.15 mM-1 s-1 for D-galactose (mutant enzyme T169S, in 50 mM sodium phosphate (pH 7.0), at 25°C); Trametes ochracea [Pitsawong 2010]
- 0.18 mM-1 s-1 for D-glucose (mutant enzyme N593C, with O2 as electron acceptor, at pH 6.5 and 30°C); Trametes ochracea [Brugger 2014]
- 0.2 mM-1 s-1 for O2 (mutant enzyme T169G, using D-glucose as cosubstrate, in 50 mM sodium phosphate (pH 7.0), at 4°C); Trametes ochracea [Pitsawong 2010]
- 0.265 mM-1 s-1 for D-galactose (at 30°C, pH 6.5); Lyophyllum shimeji [Salaheddin 2010]
- 0.27 mM-1 s-1 for D-galactose (wild type enzyme, using O2 as cosubstrate, in 50 mM KH2PO4 buffer (pH 6.5), at 30°C); Trametes ochracea [Spadiut 2010a]
- 0.286 mM-1 s-1 for D-galactose (His-tagged recombinant wild type enzyme, in 50 mM phosphate buffer (pH 6.5) at 60°C); Trametes ochracea [Spadiut 2010b]
- 0.286 mM-1 s-1 for D-galactose (wild type enzyme, pH and temperature not specified in the publication); Trametes ochracea [Tan 2014]
- 0.3 mM-1 s-1 for D-galactose (mutant enzyme T169N, in 50 mM sodium phosphate (pH 7.0), at 25°C); Trametes ochracea [Pitsawong 2010]
- 0.3 mM-1 s-1 for L-sorbose (pH 6.5, 30°C, recombinant enzyme); Aspergillus nidulans [Pisanelli 2012]
- 0.35 mM-1 s-1 for D-glucose (mutant enzyme H167A, pH and temperature not specified in the publication); Trametes ochracea [Tan 2014]
- 0.364 mM-1 s-1 for D-galactose (mutant enzyme H450G/E542K/V546C, in 50 mM phosphate buffer (pH 6.5) at 60°C); Trametes ochracea [Spadiut 2010b]
- 0.38 mM-1 s-1 for D-glucose (mutant enzyme T169G, pH and temperature not specified in the publication); Trametes ochracea [Tan 2014]
- 0.4 mM-1 s-1 for O2 (mutant enzyme T169A, using D-glucose as cosubstrate, in 50 mM sodium phosphate (pH 7.0), at 4°C); Trametes ochracea [Pitsawong 2010]
- 0.4 mM-1 s-1 for O2 (mutant enzyme T169G, using D-galactose as cosubstrate,in 50 mM sodium phosphate (pH 7.0), at 25°C); Trametes ochracea [Pitsawong 2010]
- 0.493 mM-1 s-1 for D-galactose (mutant enzyme H450G/V546C, in 50 mM phosphate buffer (pH 6.5) at 60°C); Trametes ochracea [Spadiut 2010b]
- 0.493 mM-1 s-1 for D-galactose (mutant enzyme H450G/V546C, pH and temperature not specified in the publication); Trametes ochracea [Tan 2014]
- 0.5 mM-1 s-1 for D-galactose (mutant enzyme T169G, in 50 mM sodium phosphate (pH 7.0), at 25°C); Trametes ochracea [Pitsawong 2010]
- 0.52 mM-1 s-1 for D-glucose (pH 6.5, 30°C, recombinant enzyme); Aspergillus oryzae [Pisanelli 2012]
- 0.524 mM-1 s-1 for L-sorbose (at 30°C, pH 6.5); Lyophyllum shimeji [Salaheddin 2010]
- 0.54 mM-1 s-1 for D-glucose (mutant enzyme F454P, using O2 as cosubstrate, in 50 mM KH2PO4 buffer (pH 6.5), at 30°C); Trametes ochracea [Spadiut 2010a]
- 0.669 mM-1 s-1 for D-galactose (mutant enzyme E542K, in 50 mM phosphate buffer (pH 6.5) at 60°C); Trametes ochracea [Spadiut 2010b]
- 0.67 mM-1 s-1 for maltose (at pH 6.5 and 25°C); Irpex lacteus [Ai 2014]
- 0.71 mM-1 s-1 for D-glucono-1,5-lactone (at pH 6.5 and 25°C); Irpex lacteus [Ai 2014]
- 0.8 mM-1 s-1 for D-glucose (mutant enzyme T169G, in 50 mM sodium phosphate (pH 7.0), at 4°C); Trametes ochracea [Pitsawong 2010]
- 0.867 mM-1 s-1 for D-xylose (at 30°C, pH 6.5); Lyophyllum shimeji [Salaheddin 2010]
- 0.94 mM-1 s-1 for D-galactose (mutant enzyme T196G/V546C, pH and temperature not specified in the publication); Trametes ochracea [Tan 2014]
- 0.98 mM-1 s-1 for D-xylose (at pH 6.5 and 25°C); Irpex lacteus [Ai 2014]
- 0.99 mM-1 s-1 for D-glucose (mutant enzyme T196G/V546C, pH and temperature not specified in the publication); Trametes ochracea [Tan 2014]
- 0.99 mM-1 s-1 for O2 (mutant enzyme T169S, using D-glucose as cosubstrate, in 50 mM sodium phosphate (pH 7.0), at 4°C); Trametes ochracea [Pitsawong 2010]
- 1.05 mM-1 s-1 for L-sorbose (at pH 6.5 and 25°C); Irpex lacteus [Ai 2014]
- 1.2 mM-1 s-1 for D-glucose (mutant enzyme T169N, in 50 mM sodium phosphate (pH 7.0), at 4°C); Trametes ochracea [Pitsawong 2010]
- 1.43 mM-1 s-1 for D-galactose (mutant enzyme H450G, in 50 mM phosphate buffer (pH 6.5) at 60°C); Trametes ochracea [Spadiut 2010b]
- 1.43 mM-1 s-1 for D-galactose (mutant enzyme H450G, pH and temperature not specified in the publication); Trametes ochracea [Tan 2014]
- 1.47 mM-1 s-1 for D-glucose (mutant enzyme F454A, at pH 6.5 and 30°C); Trametes ochracea [Halada 2016]
- 1.5 mM-1 s-1 for ferricenium hexafluorophosphate (pH 8.0, 30°C, recombinant enzyme); Aspergillus oryzae [Pisanelli 2012]
- 1.7 mM-1 s-1 for D-galactose (at pH 6.5 and 25°C); Irpex lacteus [Ai 2014]
- 10.62 mM-1 s-1 for D-glucose (mutant K312E, pH 6.5, 30°C); Trametes sp. [Li 2018]
- 10.86 mM-1 s-1 for D-glucose (mutant E359K, pH 6.5, 30°C); Trametes sp. [Li 2018]
- 110 mM-1 s-1 for O2 (wild type enzyme, using D-glucose as cosubstrate, in 50 mM sodium phosphate (pH 7.0), at 4°C); Trametes ochracea [Pitsawong 2010]
- 112 mM-1 s-1 for 2-methoxy-1,4-benzoquinone (pH 6.5, 30°C, recombinant enzyme); Aspergillus nidulans [Pisanelli 2012]
- 1193 mM-1 s-1 for D-glucose (mutant enzyme L545C, with ferrocenium ion as electron acceptor, at pH 6.5 and 30°C); Trametes ochracea [Brugger 2014]
- 12.67 mM-1 s-1 for D-glucose (mutant K312E/E539K, pH 6.5, 30°C); Trametes sp. [Li 2018]
- 12.7 mM-1 s-1 for D-glucose (mutant enzyme H450G, in 50 mM phosphate buffer (pH 6.5) at 60°C); Trametes ochracea [Spadiut 2010b]
- 12.7 mM-1 s-1 for D-glucose (mutant enzyme H450G, pH and temperature not specified in the publication); Trametes ochracea [Tan 2014]
- 120 mM-1 s-1 for D-glucose (mutant enzyme T166R, with O2 as electron acceptor, at pH 6.5 and 30°C); Trametes ochracea [Brugger 2014]
- 1200 mM-1 s-1 for 1,4-benzoquinone (wild type enzyme, using D-glucose as cosubstrate, in 50 mM KH2PO4 buffer (pH 6.5), at 30°C); Trametes ochracea [Spadiut 2010a]
- 1210 mM-1 s-1 for ferrocenium hexafluorophosphate (mutant enzyme F454N, using D-glucose as cosubstrate, in 50 mM KH2PO4 buffer (pH 6.5), at 30°C); Trametes ochracea [Spadiut 2010a]
- 1213 mM-1 s-1 for D-glucose (mutant enzyme T166R, with 1,4-benzoquinone as electron acceptor, at pH 6.5 and 30°C); Trametes ochracea [Brugger 2014]
- 1240 mM-1 s-1 for 1,4-benzoquinone (pH 6.5, 30°C, recombinant enzyme); Aspergillus nidulans [Pisanelli 2012]
- 1250 mM-1 s-1 for ferrocenium hexafluorophosphate (mutant enzyme H450Q, using D-glucose as cosubstrate, in 50 mM KH2PO4 buffer (pH 6.5), at 30°C); Trametes ochracea [Spadiut 2010a]
- 127 mM-1 s-1 for D-glucose (mutant enzyme T166R, with 2,6-dichlorophenolindophenol as electron acceptor, at pH 6.5 and 30°C); Trametes ochracea [Brugger 2014]
- 13.5 mM-1 s-1 for D-glucose (mutant enzyme H450G/V546C, in 50 mM phosphate buffer (pH 6.5) at 60°C); Trametes ochracea [Spadiut 2010b]
- 13.5 mM-1 s-1 for D-glucose (mutant enzyme H450G/V546C, pH and temperature not specified in the publication); Trametes ochracea [Tan 2014]
- 13.7 mM-1 s-1 for tetrafluoro-1,4-benzoquinone (pH 6.5, 30°C, recombinant enzyme); Aspergillus nidulans [Pisanelli 2012]
- 130 mM-1 s-1 for 1,4-benzoquinone (mutant enzyme F454A/S455A/Y456A, using D-galactose as cosubstrate, in 50 mM KH2PO4 buffer (pH 6.5), at 30°C); Trametes ochracea [Spadiut 2010a]
- 140 mM-1 s-1 for 1,4-benzoquinone (wild type enzyme, using D-galactose as cosubstrate, in 50 mM KH2PO4 buffer (pH 6.5), at 30°C); Trametes ochracea [Spadiut 2010a]
- 1465 mM-1 s-1 for D-glucose (mutant enzyme L547R, with 1,4-benzoquinone as electron acceptor, at pH 6.5 and 30°C); Trametes ochracea [Brugger 2014]
- 15 mM-1 s-1 for D-glucose (mutant enzyme Y456W, using O2 as cosubstrate, in 50 mM KH2PO4 buffer (pH 6.5), at 30°C); Trametes ochracea [Spadiut 2010a]
- 1640 mM-1 s-1 for ferrocenium hexafluorophosphate (mutant enzyme Y456W, using D-glucose as cosubstrate, in 50 mM KH2PO4 buffer (pH 6.5), at 30°C); Trametes ochracea [Spadiut 2010a]
- 17.2 mM-1 s-1 for D-glucose (wild type enzyme F454Y, at pH 6.5 and 30°C); Trametes ochracea [Halada 2016]
- 180 mM-1 s-1 for ferrocenium hexafluorophosphate (mutant enzyme F454A/Y456A, using D-galactose as cosubstrate, in 50 mM KH2PO4 buffer (pH 6.5), at 30°C); Trametes ochracea [Spadiut 2010a]
- 180 mM-1 s-1 for ferrocenium hexafluorophosphate (mutant enzyme Y456W, using D-galactose as cosubstrate, in 50 mM KH2PO4 buffer (pH 6.5), at 30°C); Trametes ochracea [Spadiut 2010a]
- 2.8 mM-1 s-1 for D-glucose (mutant enzyme L547R, with O2 as electron acceptor, at pH 6.5 and 30°C); Trametes ochracea [Brugger 2014]
- 20.02 mM-1 s-1 for D-glucose (pH 6.5, 30°C, recombinant enzyme); Aspergillus nidulans [Pisanelli 2012]
- 200 mM-1 s-1 for ferrocenium hexafluorophosphate (mutant enzyme F454P, using D-galactose as cosubstrate, in 50 mM KH2PO4 buffer (pH 6.5), at 30°C); Trametes ochracea [Spadiut 2010a]
- 203 mM-1 s-1 for D-glucose (mutant enzyme Q448H, with 1,4-benzoquinone as electron acceptor, at pH 6.5 and 30°C); Trametes ochracea [Brugger 2014]
- 2100 mM-1 s-1 for 1,4-benzoquinone (mutant enzyme F454A/Y456A, using D-glucose as cosubstrate, in 50 mM KH2PO4 buffer (pH 6.5), at 30°C); Trametes ochracea [Spadiut 2010a]
- 213 mM-1 s-1 for ferrocenium ion (using D-glucose as cosubstrate, at 30°C, pH 6.5); Lyophyllum shimeji [Salaheddin 2010]
- 22 mM-1 s-1 for D-fructose (pH 6.5, 30°C, recombinant enzyme); Aspergillus nidulans [Pisanelli 2012]
- 22 mM-1 s-1 for D-glucose (mutant enzyme N593C, with 2,6-dichlorophenolindophenol as electron acceptor, at pH 6.5 and 30°C); Trametes ochracea [Brugger 2014]
- 22.1 mM-1 s-1 for D-glucose (at 30°C, pH 6.5); Lyophyllum shimeji [Salaheddin 2010]
- 230 mM-1 s-1 for 1,4-benzoquinone (mutant enzyme H450Q, using D-galactose as cosubstrate, in 50 mM KH2PO4 buffer (pH 6.5), at 30°C); Trametes ochracea [Spadiut 2010a]
- 235 mM-1 s-1 for ferricenium hexafluorophosphate (pH 8.0, 30°C, recombinant enzyme); Aspergillus nidulans [Pisanelli 2012]
- 2600 mM-1 s-1 for 1,4-benzoquinone (mutant enzyme F454N, using D-glucose as cosubstrate, in 50 mM KH2PO4 buffer (pH 6.5), at 30°C); Trametes ochracea [Spadiut 2010a]
- 2608 mM-1 s-1 for D-glucose (mutant enzyme L545C, with 1,4-benzoquinone as electron acceptor, at pH 6.5 and 30°C); Trametes ochracea [Brugger 2014]
- 27 mM-1 s-1 for D-glucose (mutant enzyme N593C, with 1 ferrocenium ion as electron acceptor, at pH 6.5 and 30°C); Trametes ochracea [Brugger 2014]
- 2760 mM-1 s-1 for 1,4-benzoquinone (using D-glucose as cosubstrate, at 30°C, pH 6.5); Lyophyllum shimeji [Salaheddin 2010]
- 280 mM-1 s-1 for 1,4-benzoquinone (mutant enzyme F454P, using D-galactose as cosubstrate, in 50 mM KH2PO4 buffer (pH 6.5), at 30°C); Trametes ochracea [Spadiut 2010a]
- 281 mM-1 s-1 for D-glucose (mutant enzyme T166R, with ferrocenium ion as electron acceptor, at pH 6.5 and 30°C); Trametes ochracea [Brugger 2014]
- 29 mM-1 s-1 for D-glucose (mutant enzyme V546C, in 50 mM phosphate buffer (pH 6.5) at 60°C); Trametes ochracea [Spadiut 2010b]
- 29 mM-1 s-1 for D-glucose (mutant enzyme V546C, pH and temperature not specified in the publication); Trametes ochracea [Tan 2014]
- 290 mM-1 s-1 for ferrocenium hexafluorophosphate (mutant enzyme F454N, using D-galactose as cosubstrate, in 50 mM KH2PO4 buffer (pH 6.5), at 30°C); Trametes ochracea [Spadiut 2010a]
- 3.4 mM-1 s-1 for O2 (mutant enzyme T169N, using D-galactose as cosubstrate,in 50 mM sodium phosphate (pH 7.0), at 25°C); Trametes ochracea [Pitsawong 2010]
- 3000 mM-1 s-1 for 1,4-benzoquinone (mutant enzyme Y456W, using D-glucose as cosubstrate, in 50 mM KH2PO4 buffer (pH 6.5), at 30°C); Trametes ochracea [Spadiut 2010a]
- 308 mM-1 s-1 for D-glucose (wild type enzyme, with O2 as electron acceptor, at pH 6.5 and 30°C); Trametes ochracea [Brugger 2014]
- 32 mM-1 s-1 for D-glucose (mutant enzyme N593C, with 1,4-benzoquinone as electron acceptor, at pH 6.5 and 30°C); Trametes ochracea [Brugger 2014]
- 32 mM-1 s-1 for O2 (mutant enzyme T169S, using D-galactose as cosubstrate,in 50 mM sodium phosphate (pH 7.0), at 25°C); Trametes ochracea [Pitsawong 2010]
- 33.6 mM-1 s-1 for 2,6-dichloroindophenol (pH 6.5, 30°C, recombinant enzyme); Aspergillus nidulans [Pisanelli 2012]
- 330 mM-1 s-1 for 1,4-benzoquinone (mutant enzyme Y456W, using D-galactose as cosubstrate, in 50 mM KH2PO4 buffer (pH 6.5), at 30°C); Trametes ochracea [Spadiut 2010a]
- 34 mM-1 s-1 for 2-chloro-1,4-benzoquinone (pH 6.5, 30°C, recombinant enzyme); Aspergillus nidulans [Pisanelli 2012]
- 34 mM-1 s-1 for D-glucose (mutant enzyme Q448H, with 2,6-dichlorophenolindophenol as electron acceptor, at pH 6.5 and 30°C); Trametes ochracea [Brugger 2014]
- 340 mM-1 s-1 for ferrocenium hexafluorophosphate (mutant enzyme H450Q, using D-galactose as cosubstrate, in 50 mM KH2PO4 buffer (pH 6.5), at 30°C); Trametes ochracea [Spadiut 2010a]
- 360 mM-1 s-1 for ferrocenium hexafluorophosphate (mutant enzyme F454A/S455A/Y456A, using D-galactose as cosubstrate, in 50 mM KH2PO4 buffer (pH 6.5), at 30°C); Trametes ochracea [Spadiut 2010a]
- 361 mM-1 s-1 for 2,6-dichloroindophenol (using D-glucose as cosubstrate, at 30°C, pH 6.5); Lyophyllum shimeji [Salaheddin 2010]
- 37 mM-1 s-1 for 1,4-benzoquinone (mutant enzyme F454A/Y456A, using D-galactose as cosubstrate, in 50 mM KH2PO4 buffer (pH 6.5), at 30°C); Trametes ochracea [Spadiut 2010a]
- 370 mM-1 s-1 for ferrocenium hexafluorophosphate (mutant enzyme F454A/S455A/Y456A, using D-glucose as cosubstrate, in 50 mM KH2PO4 buffer (pH 6.5), at 30°C); Trametes ochracea [Spadiut 2010a]
- 38 mM-1 s-1 for D-glucose (wild type enzyme, with 2,6-dichlorophenolindophenol as electron acceptor, at pH 6.5 and 30°C); Trametes ochracea [Brugger 2014]
- 4.6 mM-1 s-1 for D-glucose (mutant enzyme Q448H, with O2 as electron acceptor, at pH 6.5 and 30°C); Trametes ochracea [Brugger 2014]
- 4.7 mM-1 s-1 for D-glucose (mutant enzyme F454A/Y456A, using O2 as cosubstrate, in 50 mM KH2PO4 buffer (pH 6.5), at 30°C); Trametes ochracea [Spadiut 2010a]
- 4.8 mM-1 s-1 for O2 (mutant enzyme T169N, using D-glucose as cosubstrate, in 50 mM sodium phosphate (pH 7.0), at 4°C); Trametes ochracea [Pitsawong 2010]
- 420 mM-1 s-1 for 1,4-benzoquinone (mutant enzyme F454P, using D-glucose as cosubstrate, in 50 mM KH2PO4 buffer (pH 6.5), at 30°C); Trametes ochracea [Spadiut 2010a]
- 43 mM-1 s-1 for D-glucose (wild type enzyme, using O2 as cosubstrate, in 50 mM KH2PO4 buffer (pH 6.5), at 30°C); Trametes ochracea [Spadiut 2010a]
- 44.2 mM-1 s-1 for O2 (wild type enzyme, using D-galactose as cosubstrate, in 50 mM sodium phosphate (pH 7.0), at 25°C); Trametes ochracea [Pitsawong 2010]
- 45.6 mM-1 s-1 for D-glucose (at pH 6.5 and 25°C); Irpex lacteus [Ai 2014]
- 48 mM-1 s-1 for D-glucose (mutant enzyme Q448H, with ferrocenium ion as electron acceptor, at pH 6.5 and 30°C); Trametes ochracea [Brugger 2014]
- 480 mM-1 s-1 for ferrocenium hexafluorophosphate (mutant enzyme F454P, using D-glucose as cosubstrate, in 50 mM KH2PO4 buffer (pH 6.5), at 30°C); Trametes ochracea [Spadiut 2010a]
- 5.08 mM-1 s-1 for D-glucose (wild-type, pH 6.5, 30°C); Trametes sp. [Li 2018]
- 5.8 mM-1 s-1 for D-glucose (mutant T166A/E539K, pH 6.5, 30°C); Trametes sp. [Li 2018]
- 500 mM-1 s-1 for ferrocenium hexafluorophosphate (mutant enzyme F454A/Y456A, using D-glucose as cosubstrate, in 50 mM KH2PO4 buffer (pH 6.5), at 30°C); Trametes ochracea [Spadiut 2010a]
- 51.2 mM-1 s-1 for D-glucose (His-tagged recombinant wild type enzyme, in 50 mM phosphate buffer (pH 6.5) at 60°C); Trametes ochracea [Spadiut 2010b]
- 51.2 mM-1 s-1 for D-glucose (wild type enzyme, pH and temperature not specified in the publication); Trametes ochracea [Tan 2014]
- 510 mM-1 s-1 for ferrocenium hexafluorophosphate (wild type enzyme, using D-glucose as cosubstrate, in 50 mM KH2PO4 buffer (pH 6.5), at 30°C); Trametes ochracea [Spadiut 2010a]
- 520 mM-1 s-1 for 1,4-benzoquinone (mutant enzyme F454A/S455A/Y456A, using D-glucose as cosubstrate, in 50 mM KH2PO4 buffer (pH 6.5), at 30°C); Trametes ochracea [Spadiut 2010a]
- 520 mM-1 s-1 for 1,4-benzoquinone (mutant enzyme F454N, using D-galactose as cosubstrate, in 50 mM KH2PO4 buffer (pH 6.5), at 30°C); Trametes ochracea [Spadiut 2010a]
- 57.6 mM-1 s-1 for D-glucose (wild type enzyme, at pH 6.5 and 30°C); Trametes ochracea [Halada 2016]
- 58 mM-1 s-1 for D-glucose (mutant enzyme L545C, with O2 as electron acceptor, at pH 6.5 and 30°C); Trametes ochracea [Brugger 2014]
- 584 mM-1 s-1 for D-glucose (mutant enzyme L547R, with ferrocenium ion as electron acceptor, at pH 6.5 and 30°C); Trametes ochracea [Brugger 2014]
- 592 mM-1 s-1 for D-glucose (wild type enzyme, with ferrocenium ion as electron acceptor, at pH 6.5 and 30°C); Trametes ochracea [Brugger 2014]
- 63 mM-1 s-1 for ferrocenium hexafluorophosphate (wild type enzyme, using D-galactose as cosubstrate, in 50 mM KH2PO4 buffer (pH 6.5), at 30°C); Trametes ochracea [Spadiut 2010a]
- 632 mM-1 s-1 for D-glucose (wild type enzyme, with 1,4-benzoquinone as electron acceptor, at pH 6.5 and 30°C); Trametes ochracea [Brugger 2014]
- 68.9 mM-1 s-1 for D-glucose (mutant enzyme E542K, in 50 mM phosphate buffer (pH 6.5) at 60°C); Trametes ochracea [Spadiut 2010b]
- 7 mM-1 s-1 for D-glucose (mutant enzyme H450Q, using O2 as cosubstrate, in 50 mM KH2PO4 buffer (pH 6.5), at 30°C); Trametes ochracea [Spadiut 2010a]
- 70 mM-1 s-1 for D-glucose (mutant enzyme L545C, with 2,6-dichlorophenolindophenol as electron acceptor, at pH 6.5 and 30°C); Trametes ochracea [Brugger 2014]
- 79 mM-1 s-1 for D-glucose (mutant enzyme L547R, with 2,6-dichlorophenolindophenol as electron acceptor, at pH 6.5 and 30°C); Trametes ochracea [Brugger 2014]
- 8.1 mM-1 s-1 for D-glucose (mutant enzyme T169S, in 50 mM sodium phosphate (pH 7.0), at 4°C); Trametes ochracea [Pitsawong 2010]

References:
[Takakura 2003] Takakura, Y.; Kuwata, S. Purification, characterization, and molecular cloning of a pyranose oxidase from the fruit body of the basidiomycete,Tricholoma matsutake (2003), Biosci. Biotechnol. Biochem., 67, 2598-2607.
[Sukyai 2008] Sukyai, P.; Rezic, T.; Lorenz, C.; Mueangtoom, K.; Lorenz, W.; Haltrich, D.; Ludwig, R. Comparing soluble and co-immobilized catalysts for 2-ketoaldose production by pyranose 2-oxidase and auxiliary enzymes (2008), J. Biotechnol., 135, 281-290.
[Rungsrisuriyachai 2009] Rungsrisuriyachai, K.; Gadda, G. A pH switch affects the steady-state kinetic mechanism of pyranose 2-oxidase from Trametes ochracea (2009), Arch. Biochem. Biophys., 483, 10-15.
[Prongjit 2009] Prongjit, M.; Sucharitakul, J.; Wongnate, T.; Haltrich, D.; Chaiyen, P. Kinetic mechanism of pyranose 2-oxidase from trametes multicolor (2009), Biochemistry, 48, 4170-4180.
[Van Hecke 2009] Van Hecke, W.; Salaheddin, C.; Ludwig, R.; Dewulf, J.; Haltrich, D.; Van Langenhove, H. Biocatalytic cascade oxidation using laccase for pyranose 2-oxidase regeneration (2009), Biores. Technol., 100, 5566-5573.
[Spadiut 2009a] Spadiut, O.; Radakovits, K.; Pisanelli, I.; Salaheddin, C.; Yamabhai, M.; Tan, T.C.; Divne, C.; Haltrich, D. A thermostable triple mutant of pyranose 2-oxidase from Trametes multicolor with improved properties for biotechnological applications (2009), Biotechnol. J., 4, 525-534.
[Salaheddin 2009] Salaheddin, C.; Spadiut, O.; Ludwig, R.; Tan, T.C.; Divne, C.; Haltrich, D.; Peterbauer, C. Probing active-site residues of pyranose 2-oxidase from Trametes multicolor by semi-rational protein design (2009), Biotechnol. J., 4, 535-543.
[Spadiut 2009b] Spadiut, O.; Leitner, C.; Salaheddin, C.; Varga, B.; Vertessy, B.G.; Tan, T.C.; Divne, C.; Haltrich, D. Improving thermostability and catalytic activity of pyranose 2-oxidase from Trametes multicolor by rational and semi-rational design (2009), FEBS J., 276, 776-792.
[Pisanelli 2009] Pisanelli, I.; Kujawa, M.; Spadiut, O.; Kittl, R.; Halada, P.; Volc, J.; Mozuch, M.D.; Kersten, P.; Haltrich, D.; Peterbauer, C. Pyranose 2-oxidase from Phanerochaete chrysosporium--expression in E. coli and biochemical characterization (2009), J. Biotechnol., 142, 97-106.
[Spadiut 2010a] Spadiut, O.; Tan, T.C.; Pisanelli, I.; Haltrich, D.; Divne, C. Importance of the gating segment in the substrate-recognition loop of pyranose 2-oxidase (2010), FEBS J., 277, 2892-2909.
[Spadiut 2010b] Spadiut, O.; Nguyen, T.T.; Haltrich, D. Thermostable variants of pyranose 2-oxidase showing altered substrate selectivity for glucose and galactose (2010), J. Agric. Food Chem., 58, 3465-3471.
[Pitsawong 2010] Pitsawong, W.; Sucharitakul, J.; Prongjit, M.; Tan, T.C.; Spadiut, O.; Haltrich, D.; Divne, C.; Chaiyen, P. A conserved active-site threonine is important for both sugar and flavin oxidations of pyranose 2-oxidase (2010), J. Biol. Chem., 285, 9697-9705.
[Salaheddin 2010] Salaheddin, C.; Takakura, Y.; Tsunashima, M.; Stranzinger, B.; Spadiut, O.; Yamabhai, M.; Peterbauer, C.K.; Haltrich, D. Characterisation of recombinant pyranose oxidase from the cultivated mycorrhizal basidiomycete Lyophyllum shimeji (hon-shimeji) (2010), Microb. Cell Fact., 9, 57.
[Pisanelli 2012] Pisanelli, I.; Wuehrer, P.; Reyes-Dominguez, Y.; Spadiut, O.; Haltrich, D.; Peterbauer, C. Heterologous expression and biochemical characterization of novel pyranose 2-oxidases from the ascomycetes Aspergillus nidulans and Aspergillus oryzae (2012), Appl. Microbiol. Biotechnol., 93, 1157-1166.
[Wongnate 2013] Wongnate, T.; Chaiyen, P. The substrate oxidation mechanism of pyranose 2-oxidase and other related enzymes in the glucose-methanol-choline superfamily (2013), FEBS J., 280, 3009-3027.
[Halada 2016] Halada, P.; Brugger, D.; Volc, J.; Peterbauer, C.K.; Leitner, C.; Haltrich, D. Oxidation of Phe454 in the gating segment inactivates Trametes multicolor pyranose oxidase during substrate turnover (2016), PLoS ONE, 11, e0148108.
[Brugger 2014] Brugger, D.; Krondorfer, I.; Shelswell, C.; Huber-Dittes, B.; Haltrich, D.; Peterbauer, C.K. Engineering pyranose 2-oxidase for modified oxygen reactivity (2014), PLoS ONE, 9, e109242.
[Tan 2014] Tan, T.C.; Spadiut, O.; Gandini, R.; Haltrich, D.; Divne, C. Structural basis for binding of fluorinated glucose and galactose to Trametes multicolor pyranose 2-oxidase variants with improved galactose conversion (2014), PLoS ONE, 9, e86736.
[Ai 2014] Ai, M.; Wang, F.; Zhang, Y.; Huang, F. Purification of pyranose oxidase from the white rot fungus Irpex lacteus and its cooperation with laccase in lignin degradation (2014), Process Biochem., 49, 2191-2198.
[Li 2018] Li, M.; Deng, H.; Ma, R.; Luo, H.; Yao, B.; Su, X. Biochemical and mutational analyses of a Trametes pyranose oxidase and comparison of its mutants in breadmaking (2018), AMB Express, 8, 38 .